A KEGG ortholog group

Reactions catalysed:
  Acetyl-CoA + Glycine <=> CoA + L-2-Amino-3-oxobutanoic acid (R00371)

Pathways:
  Glycine, serine and threonine metabolism (map00260)
  Metabolic pathways (map01100)

Functional classification:
  KEGG Orthology (KO) > Brite Hierarchies > Protein families: metabolism > Amino acid related enzymes
  Enzymes > 2. Transferases > 2.3  Acyltransferases > 2.3.1  Transferring groups other than aminoacyl groups > 2.3.1.29  this ortholog
  Amino acid related enzymes > Aminotransferase (transaminase) > Class II

Name of this ortholog: glycine C-acetyltransferase
KEGG ortholog K00639
Symbol: kbl, GCAT
EC: 2.3.1.29

Genes in model organisms:
  Homo sapiens (human): GCAT
  Mus musculus (house mouse): Gcat
  Drosophila melanogaster (fruit fly): Gcat
  Caenorhabditis elegans (nematode): T25B9.1
  Escherichia coli K-12 MG1655: kbl
  Bacillus subtilis subsp. subtilis 168: kbl
  Rattus norvegicus (rat): Gcat
  Danio rerio (zebrafish): gcat

Cross-references:
  COG: COG0156
  GO: 0008890

References:
  Edgar AJ and Polak JM. Molecular cloning of the human and murine 2-amino-3-ketobutyrate coenzyme A ligase cDNAs. Eur J Biochem 267:1805-12 (2000) doi:10.1046/j.1432-1327.2000.01175.x
